ELO2 (SGD:S000000630)
GO-CAM causal activity model. Organism: Saccharomyces cerevisiae S288C.

Annotated activities:
- ELO2 has fatty acid elongase activity [mutant phenotype: PMID 12684876]
- ELO2 acts in vesicle-mediated transport [mutant phenotype: PMID 9832547]
- ELO2 acts in fatty acid elongation [mutant phenotype: PMID 9211877]
- ELO2 acts in late endosome to vacuole transport via multivesicular body sorting pathway [genetic interaction: PMID 23325927]
- ELO2 acts in very long-chain fatty acid biosynthetic process [mutant phenotype: PMID 23325927]
- ELO2 acts in sphingolipid biosynthetic process [mutant phenotype: PMID 9211877]
Other statements:
- ELO2 (located in endoplasmic reticulum) [direct assay: PMID 12087109]